Reaction: 2 thiosulfate (MNXM1094289) + 2-demethylmenaquinone-8 (MNXM2178) = tetrathionate (MNXM1781) + 2-demethylmenaquinol-8 (MNXM558)
Mass and charge balanced.
Compounds:
- thiosulfate (MNXM1094289; chebi:33542), HO3S2, charge -1, SMILES [H]SS(=O)(=O)[O-]
- 2-demethylmenaquinone-8 (MNXM2178; chebi:48455), C50H70O2, charge 0, SMILES CC(C)=CCC/C(C)=C/CC/C(C)=C/CC/C(C)=C/CC/C(C)=C/CC/C(C)=C/CC/C(C)=C/CC/C(C)=C/CC1=CC(=O)C2=CC=CC=C2C1=O
- tetrathionate (MNXM1781; chebi:15226), O6S4, charge -2, SMILES O=S(=O)([O-])SSS(=O)(=O)[O-]
- 2-demethylmenaquinol-8 (MNXM558; chebi:61873), C50H72O2, charge 0, SMILES CC(C)=CCC/C(C)=C/CC/C(C)=C/CC/C(C)=C/CC/C(C)=C/CC/C(C)=C/CC/C(C)=C/CC/C(C)=C/CC1=CC(O)=C2C=CC=CC2=C1O

The same reaction in each source database:
- ModelSEED: 2 H2S2O3 + 2-Demethylmenaquinone 8 = Tetrathionate + 2-Demethylmenaquinol 8

Names: thiosulfate:quinone oxidoreductase; 1.8.5.2-RXN.c.metaexp.CPD-12115_DEMETHYLMENAQUINONE; TQO; thiosulfate dehydrogenase (quinone); thiosulfate oxidoreductase, tetrathionate-forming; thiosulfate:6-decylubiquinone oxidoreductase; thiosulphate:quinone oxidoreductase; 1.8.5.2-RXN.e.metaexp.CPD-12115_DEMETHYLMENAQUINONE
EC numbers: 1.8.5.2 (thiosulfate dehydrogenase (quinone))
Source identifiers: ModelSEED rxn35653, ModelSEED rxn35660
MetaNetX MNXR181022
